Organism: not recorded
Cofactors: Magnesium

Reactions catalysed:
L-Malic acid + NAD <=> Pyruvic acid + Carbon dioxide + NADH + Hydrogen Ion

Enzyme or complex: NAD-specific malic enzyme (Malic enzyme, me2, UniProt A5PN55)